Target family: Interferon receptor family
Class: catalytic receptor

Members:
Interferon-α/β receptor, subunit interferon α/β  receptor 1|Interferon α/β receptor 2
Interferon-γ receptor, subunit Interferon γ receptor 1|Interferon γ receptor 2
interferon α/β  receptor 1: IFNAR1 (interferon alpha and beta receptor subunit 1)
Interferon α/β receptor 2: IFNAR2 (interferon alpha and beta receptor subunit 2)
Interferon γ receptor 1: IFNGR1 (interferon gamma receptor 1)
Interferon γ receptor 2: IFNGR2 (interferon gamma receptor 2)